An activity-induced microRNA controls dendritic spine formation by regulating Rac1-PAK signaling
An activity-induced microRNA controls dendritic spine formation by regulating Rac1-PAK signaling. Soren Impey, et al. Mol Cell Neurosci. ;43(1):146. PMC2818337, Fig. 6

Increased synaptic activity stimulates glutamate release which, in turn, activates NMDA receptors. Ca2+ influx through the NMDAR activates CaMKII, CaMKK and CaMKIγ. CaMKIγ activates the MEK/Erk pathway to stimulate CREB-dependent synthesis of miR132. miR132 suppresses translation of p250GAP and CaMKII directly phosphorylates and inhibits p250GAP thereby releasing inhibition of Rac1. In the presence of Kalirin-7, Rac1 is activated and subsequently activates Pak to drive local actin polymerization and spine formation.
